RP2: pathway-derived functional interactions
Reactome functional interaction network. Organism: Homo sapiens.

- RP2 acts on [catalysis, same complex, shared input] ARL3, UNC119B.